kaempferol-3-O-glucopyranoside-7-O-rhamnopyranoside (cpd26555) in ModelSEED biochemistry

formula C27H30O15, charge 0, mass 594.0; SMILES C[C@@H]1O[C@@H](Oc2cc(O)c3c(=O)c(O[C@@H]4O[C@H](CO)[C@@H](O)[C@H](O)[C@H]4O)c(-c4ccc(O)cc4)oc3c2)[C@H](O)[C@H](O)[C@H]1O; InChIKey JYXSWDCPHRTYGU-RVCYDTIBSA-N

Synonyms: kaempferol-3-O-beta-D-glucopyranoside-7-O-alpha-L-rhamnopyranoside; kaempferol-3-glucoside-7-rhamnoside

MetaCyc CPD1F-420

Formed in:
- dTDP-rhamnose + Kaempferol 3-O-glucoside <=> dTDP + kaempferol-3-O-glucopyranoside-7-O-rhamnopyranoside (rxn26521, EC 2.4.1.-)
- UDP-L-rhamnose + Kaempferol 3-O-glucoside <=> UDP + kaempferol-3-O-glucopyranoside-7-O-rhamnopyranoside (rxn31008)
Consumed in:
- kaempferol-3-O-glucopyranoside-7-O-rhamnopyranoside + UDP-GLUCOSE <=> UDP + H+ + kaempferol-3-O-[glucopyranosyl(1-6)glucopyranoside]-7-O-rhamnopyranoside (rxn26522)
- UDP-glucose + kaempferol-3-O-glucopyranoside-7-O-rhamnopyranoside <=> UDP + H+ + kaempferol-3-O-[glucopyranosyl(1-6)glucopyranoside]-7-O-rhamnopyranoside (rxn26523)